Pathway figure: Effect of Bifidobacterium on osteoclasts: TNFA/NFKB inflammatory signal pathway-mediated mechanism
Paper: Effect of Bifidobacterium on osteoclasts: TNF-α/NF-κB inflammatory signal pathway-mediated mechanism. Yue Wu, et al. Front Endocrinol (Lausanne). 2023;14:1109296. PMC10034056, F1
Automatic matches of the figure's words to Homo sapiens gene names (unchecked): TRADD, TRAF2, NFATC1

Caption: TNF-α/NF-κB signaling pathway.
